Disease: Neurodevelopmental disorder with cardiomyopathy, spasticity, and brain abnormalities
KEGG disease H02918
Category: Congenital malformation

Neurodevelopmental disorder with cardiomyopathy, spasticity, and brain abnormalities (NEDCASB) is a novel brain and heart developmental syndrome characterized by dysmorphic features, intellectual disability, motor dysfunction, hypertrophic cardiomyopathy, and congenital microcephaly. It has been reported that mutations in SHMT2 cause this syndrome. SHMT2 encodes the mitochondrial form of serine hydroxymethyltransferase. SHMT2 performs the first step in a series of reactions that provide one-carbon units covalently bound to folate species in mitochondria.

Genes
SHMT2 (serine hydroxymethyltransferase 2)

Pathways
Glycine, serine and threonine metabolism (hsa00260)

Networks
Glycine, serine and arginine metabolism (nt06033)

Classification
Human diseases in ICD-11 classification > 20 Developmental anomalies > LD90  Conditions with disorders of intellectual development as a relevant clinical feature
Pathway-based classification of diseases > Amino acid metabolism > nt06033  Glycine, serine and arginine metabolism

Cross-references
ICD-11: LD90.Y
OMIM: 619121

References
Garcia-Cazorla A et al. Impairment of the mitochondrial one-carbon metabolism enzyme SHMT2 causes a novel brain and heart developmental syndrome. Acta Neuropathol 140:971-975 (2020) doi:10.1007/s00401-020-02223-w
